Diaminopimelate epimerase (dapF, PA5278); also called DAP epimerase

Organism: Pseudomonas aeruginosa PAO1
Location: Cytoplasm
General function: Involved in diaminopimelate epimerase activity
Specific function: LL-2,6-diaminoheptanedioate = meso- diaminoheptanedioate

Reactions
Diaminopimelic acid <=> meso-diaminopimelate
L,L-diaminopimelate => meso-diaminopimelate

Metabolites
Diaminopimelic acid; Meso-2,6-Diaminoheptanedioate

Gene Ontology
Component: cell part; cytoplasm; intracellular part
Function: amino-acid racemase activity; catalytic activity; diaminopimelate epimerase activity; isomerase activity; racemase and epimerase activity; racemase and epimerase activity, acting on amino acids and derivatives
Process: aspartate family amino acid metabolic process; cellular amino acid and derivative metabolic process; cellular amino acid metabolic process; cellular metabolic process; lysine biosynthetic process; lysine biosynthetic process via diaminopimelate; lysine metabolic process; metabolic process